MNXR166176: reaction in the MetaNetX namespace

Reaction: 2 Fe(III)-[cytochrome c550] + an aliphatic amine + H2O = 2 Fe(II)-[cytochrome c550] + an aldehyde + NH4(+)
Not balanced or not checked.
Compounds:
- Fe(III)-[cytochrome c550] (MNXM1090258; rheaG:11209)
- an aliphatic amine (MNXM1363608; chebi:58001), CH5N*, charge 1, SMILES [*]C[NH3+]
- H2O (WATER; mnx:WATER), H2O, charge 0, SMILES [H]O[H]
- Fe(II)-[cytochrome c550] (MNXM1090259; rheaG:11210)
- an aldehyde (MNXM277; chebi:17478), CHO*, charge 0, SMILES [*]C=O
- NH4(+) (MNXM729302; chebi:28938), H4N, charge 1, SMILES [H][N+]([H])([H])[H]

The same reaction in each source database:
- Rhea 21916: 2 Fe(III)-[cytochrome c550] + an aliphatic amine + H2O = 2 Fe(II)-[cytochrome c550] + an aldehyde + NH4(+) + 2 H(+)
